Compound: N-(Sulfonatooxy)prop-2-enimidothioate
KEGG compound C22641

## Reactions
* N-(Sulfonatooxy)prop-2-enimidothioate <=> Prop-2-enylthiocyanate + Sulfate (R13133, EC 4.8.1.8)
* N-(Sulfonatooxy)prop-2-enimidothioate <=> 2-(Thiiran-2-yl)acetonitrile + Sulfate (R13134, EC 4.8.1.8)

## Pathways
* Glucosinolate biosynthesis (map00966)
* Biosynthesis of secondary metabolites (map01110)
